Signal Transduction: RABGEF1 Fingers RAS for Ubiquitination
Signal Transduction: RABGEF1 Fingers RAS for Ubiquitination. John Colicelli. Curr Biol. 2010 Aug 10;20(15):R630-R632. PMC2950067, F1

(A) Ligand binding and tyrosine phosphorylation of receptor tyrosine kinases (blue ball in green cup/stick), such as EGFR, leads to RAS activation at the plasma membrane via adaptor and RAS-GEF proteins (green arrows). GTP-loaded RAS signals through downstream effectors including the RAF–MEK–ERK kinase cascade and the RIN1–RAB5 activation pathway. Active GTP-bound RAB5 recruits its own effectors including RABEP (rabaptin-5) with associated RABGEF1. The ZnF-A20 domain of RABGEF1 directs the addition of ubiquitin (Ub) to RAS. (B) Endosomes carrying RTKs include ubiquitinated RAS, which becomes uncoupled from the RAF–MEK–ERK pathway but may continue to signal through other effectors. RABGEF1 is retained on endosomes, where it maintains high levels of active RAB5 to promote endosome trafficking and fusion.
